Pathway figure: ATTENUATION OF MULTI-TARGETED PROLIFERATION-LINKED SIGNALING BY 3,3′-DIINDOLYLMETHANE (DIM): FROM BENCH TO CLINIC
Paper: ATTENUATION OF MULTI-TARGETED PROLIFERATION-LINKED SIGNALING BY 3,3′-DIINDOLYLMETHANE (DIM): FROM BENCH TO CLINIC. Sanjeev Banerjee, et al. Mutat Res. ;728(0):47-66. PMC4120774, F4
Possible Homo sapiens genes, matched automatically to the figure's text: KRAS, HRAS, NRAS

Caption: This pathway has been shown to be inhibited by DIM; these kinases transduce the signal by phosphorylating downstream protein kinases. Some of the phosphorylated signaling molecules translocate to the nucleus to activate transcription factors (such as AP-1) which regulate the expression of select set of genes.
